A KEGG ortholog group

Diseases
* Spermatogenic failure (H01282)

Functional classification
* KEGG Orthology (KO) > Brite Hierarchies > Protein families: genetic information processing > Chromosome and associated proteins
* Enzymes > 5. Isomerases > 5.6  Isomerases altering macromolecular conformation > 5.6.2  Enzymes altering nucleic acid conformation > 5.6.2.5  RNA 5'-3' helicase
* Chromosome and associated proteins > Eukaryotic type > Gene silencing > piRNA pathway

The ortholog described above: RNA helicase MOV10L1
KEGG ortholog K13983
Symbol: MOV10L1
EC: 5.6.2.5

Genes in model organisms
* Homo sapiens (human): MOV10L1
* Mus musculus (house mouse): Mov10l1
* Drosophila melanogaster (fruit fly): armi
* Rattus norvegicus (rat): Mov10l1
* Danio rerio (zebrafish): mov10l1

Cross-references
* GO: 0032574

References
* Liu ZP and Olson EN. Suppression of proliferation and cardiomyocyte hypertrophy by CHAMP, a cardiac-specific RNA helicase. Proc Natl Acad Sci U S A 99:2043-8 (2002) PMID:11854500
* Saito K et al. Roles for the Yb body components Armitage and Yb in primary piRNA biogenesis in Drosophila. Genes Dev 24:2493-8 (2010) PMID:20966047
